superpathway of indole-3-acetate conjugate biosynthesis (MetaCyc pathway)

17 reactions in ModelSEED biochemistry, ordered through shared intermediates.

1. UDP-glucose + Indoleacetate <=> UDP + Indole-3-acetyl-beta-1-D-glucose
  UDPglucose:indole-3-acetate beta-D-glucosyltransferase, rxn02220; EC 2.4.1.121; dG'0 2.7 +/- 0.7 kcal/mol (eQuilibrator)
2. L-Inositol + Indole-3-acetyl-beta-1-D-glucose <=> beta-D-Glucose + Indole-3-acetyl-myo-inositol
  Indole-3-acetyl-beta-1-D-glucoside:myo-inositol indoleacetyltransferase, rxn15456; EC 2.3.1.72; dG'0 -0.2 +/- 0.1 kcal/mol (eQuilibrator)
3. UDP-galactose + Indole-3-acetyl-myo-inositol <=> UDP + H+ + 5-O-(Indol-3-ylacetyl-myo-inositol) D-galactoside
  UDPgalactose:indol-3-ylacetyl-myo-inositol 5-O-D-galactosyltransferase, rxn03010; EC 2.4.1.156; dG'0 -0.9 +/- 0.6 kcal/mol (eQuilibrator)
4. Indole-3-acetyl-myo-inositol + UDP-D-galactopyranose <=> UDP + H+ + 5-O-(Indol-3-ylacetyl-myo-inositol) D-galactoside
  unnamed reaction, rxn42307; EC 2.4.1.156; dG'0 -1.5 +/- 0.5 kcal/mol (eQuilibrator)
5. Indoleacetate + UDP-GLUCOSE <=> UDP + Indole-3-acetyl-beta-1-D-glucose
  UDP-glucose:indol-3-ylacetate glucosyl-transferase, rxn17505; EC 2.4.1.121; dG'0 2.0 +/- 0.6 kcal/mol (eQuilibrator)
6. L-Inositol + Indole-3-acetyl-beta-1-D-glucose <=> D-Glucose + Indole-3-acetyl-myo-inositol
  Indole-3-acetyl-beta-1-D-glucoside:myo-inositol indoleacetyltransferase, rxn39456; EC 2.3.1.72; dG'0 -0.3 +/- 0.4 kcal/mol (eQuilibrator)
7. Indole-3-acetyl-myo-inositol + UDP-L-ARABINOSE <=> UDP + H+ + indole-3-yl-acetyl-myo-inositol 3-L-arabinoside
  UDP-L-arabinose:indol-3-ylacetyl-myo-inositol L-arabinosyltransferase, rxn17624; EC 2.4.2.34; dG'0 -1.5 +/- 0.5 kcal/mol (eQuilibrator)
8. UDP-L-arabinose + Indole-3-acetyl-myo-inositol <=> UDP + H+ + indole-3-yl-acetyl-myo-inositol 3-L-arabinoside
  unnamed reaction, rxn47784; EC 2.4.2.34; dG'0 -1.3 +/- 0.5 kcal/mol (eQuilibrator)
9. ATP + L-Alanine + Indoleacetate <=> PPi + AMP + H+ + IAA-Ala
  RXN-2944.c, rxn23820; EC 6.3.-.-; dG'0 -7.7 +/- 0.6 kcal/mol (eQuilibrator)
10. ATP + L-Leucine + Indoleacetate <=> PPi + AMP + H+ + IAA-Leu
  RXN-2945.c, rxn23821; EC 6.3.-.-
11. ATP + L-Aspartate + Indoleacetate <=> PPi + AMP + H+ + IAA-Asp
  RXN-2946.c, rxn23822; EC 6.3.-.-; dG'0 -8.9 +/- 0.6 kcal/mol (eQuilibrator)
12. ATP + L-Glutamate + Indoleacetate <=> PPi + AMP + H+ + IAA-Glu
  RXN-2947.c, rxn23823; EC 6.3.-.-; dG'0 -6.7 +/- 0.6 kcal/mol (eQuilibrator)
13. ATP + L-Glutamine + Indoleacetate <=> PPi + AMP + H+ + IAA-Gln
  RXN-2948.c, rxn23824; EC 6.3.-.-
14. ATP + L-Valine + Indoleacetate <=> PPi + AMP + H+ + IAA-Val
  RXN-9083.c, rxn25361; EC 6.3.-.-
15. ATP + L-Phenylalanine + Indoleacetate <=> PPi + AMP + H+ + IAA-Phe
  RXN-9084.c, rxn25362; EC 6.3.-.-
16. ATP + L-Glutamine + Indoleacetate => PPi + AMP + H+
  unnamed reaction, rxn41924
17. ATP + L-Leucine + Indoleacetate => PPi + AMP + H+
  unnamed reaction, rxn46381

Classes: Indole-3-acetate Inactivation; Inactivation; Activation/Inactivation/Interconversion

Contains: indole-3-acetate inactivation IX; indole-3-acetate inactivation VIII